IPT1, inositolphosphotransferase (Saccharomyces cerevisiae S288c)

Lipid-related gene in the LIPID MAPS Proteome Database (LMP006958). Gene ID 851644. UniProt P38954.

Synonyms: KTI6; MIC2; SYR4
EC Number: 2.-.-.-
Function: Catalyzes the addition of a phosphorylinositol group onto mannosyl phosphorylinositol ceramide to form mannosyl diphosphorylinositol ceramide.
Subcellular Location: Membrane {ECO:0000305}; Multi-pass membrane protein {ECO:0000305}.
Subcellular Location: Membrane ; Multi-pass membrane protein .
BioCyc pathways: sphingolipid biosynthesis; sphingolipid biosynthesis (yeast)
GO function: transferase activity, transferring phosphorus-containing groups (IDA)
GO process: mannosyl diphosphorylinositol ceramide metabolic process (IDA); sphingolipid biosynthetic process (IGI)
GO component: integral component of membrane (IEA)
Domains: Phosphatidic acid phosphatase type 2/haloperoxidase